Participants:
- hexadecanoyl-[ACP]: GENERIC:9652; reactive part O-(S-hexadecanoylpantetheine-4'-phosphoryl)-L-serine residue (CHEBI:78483)
- L-lysyl-[protein]: GENERIC:9752; reactive part L-lysine residue (CHEBI:29969)
- N(6)-hexadecanoyl-L-lysyl-[protein]: GENERIC:14175; reactive part N(6)-hexadecanoyl-L-lysine residue (CHEBI:138936)
- holo-[ACP]: GENERIC:9685; reactive part O-(pantetheine-4'-phosphoryl)-L-serine residue (CHEBI:64479)
- H(+) [hydron]: CHEBI:15378; formula H, charge 1; SMILES [H+]
Reaction SMILES (left to right): *N[C@@H](COP(=O)([O-])OCC(C)(C)[C@@H](O)C(=O)NCCC(=O)NCCSC(=O)CCCCCCCCCCCCCCC)C(*)=O.*N[C@@H](CCCC[NH3+])C(*)=O>>*N[C@@H](CCCCNC(=O)CCCCCCCCCCCCCCC)C(*)=O.*N[C@@H](COP(=O)([O-])OCC(C)(C)[C@@H](O)C(=O)NCCC(=O)NCCS)C(*)=O.[H+]
Status: approved, chemically balanced.

Enzymes curated in Swiss-Prot (3 proteins, 3 organisms):
- Bordetella pertussis (strain Tohama I / ATCC BAA-589 / NCTC 13251): cyaC, Protein-lysine palmitoyltransferase CyaC (P0A3I5; physiological direction left-to-right; experimental; PMID:11031260, PMID:32461253, PMID:33011179)
- Bordetella bronchiseptica (strain ATCC BAA-588 / NCTC 13252 / RB50) (Alcaligenes bronchisepticus): cyaC, Protein-lysine palmitoyltransferase CyaC (P0A3I6; physiological direction left-to-right; by similarity)
- Bordetella parapertussis (strain 12822 / ATCC BAA-587 / NCTC 13253): cyaC, Protein-lysine palmitoyltransferase CyaC (P0A3I7; physiological direction left-to-right; by similarity)

Literature: PMID:8973351, PMID:9521785, PMID:32461253

These participants make up RHEA:70615: hexadecanoyl-[ACP] + L-lysyl-[protein] = N(6)-hexadecanoyl-L-lysyl-[protein] + holo-[ACP] + H(+)
Gene Ontology function: GO:0140771 ACP-dependent peptidyl-lysine N6-palmitoyltransferase activity
Specific form of: a fatty acyl-[ACP] + L-lysyl-[protein] = N(6)-(fatty acyl)-L-lysyl-[protein] + holo-[ACP] + H(+) (RHEA:70667)
